Organism: Bacillus subtilis 168
Source: DBTBS 4.1

Genes
Genes Synonyms Direction Genome position Function COG ID
gerBA
+ 3688812..3690263

 
gerBB
+ 3690269..3691375

 
gerBC
+ 3691372..3692496

 

Operon evidence: transcriptional integrations; upstream and downstream genes are transcribed in the opposite direction
Reference: Corfe BM, et al. (1994), Presecan E, et al. (1997), Genbank Z92954

Promoters

Binding factor Regulation Location Absolute position Binding seq.(cis-element) Experimental evidence
SigG Promoter -43:+11 3688733..3688786 TTTTCCTCGATAAGAATAATTCTCCTTTTTTGATACAAATTAATAAAAACCGTC Corfe BM, et al. (1994): PE
SpoVT Negative ND ND ND Bagyan I, et al. (1996): DB

Terminator

Terminator sequence Absolute position Position from stop codon Free energy [kcal/mol] Downstream of
CAAAAGGGTGCGCATGATCGCGCACCCTTTTTTATGTTCCGA
     >>>>>>>>      <<<<<<<<
3692507..3692528
11..32
-19.0
gerBC

Regulated operon: gerBABC
